Candidate Homo sapiens genes, from OCR of the figure and alias matching: CD14, TLR2, CD47

Caption: The mechanism of P. gingivalis in suppressing macrophage immune response: Extracellular P. gingivalis increases CR3 activation in macrophages while breakdowns C5 into C5a. The interaction of P. gingivalis with CR3 activates ERK 1/2, which reduces the cytokines level. The hemagglutinin/adhesion domain of gingipains cleave the LPS receptor CD14 from the surface of macrophages, resulted in a lower ability to phagocytize bacteria. The PD-L1 in macrophages is upregulated by P. gingivalis, which binds to PD-1 on T-cells and inhibits T-cell immune surveillance. CD47 is a phagocytosis inhibitor expressed on almost all cancer cells, it is regulated by P. gingivalis and protects cancer cells for macrophage phagocytosis. Once P. gingivalis enters into macrophages, intracellular P. gingivalis secretes OMVs containing SLs reduce the levels of pro-inflammatory cytokines, and initiates C5aR-TLR2 crosstalk signaling, activate the downstream PI3K pathway to suppress phagolysosomal maturation, avoiding being killed.
Paper: Macrophages: A communication network linking Porphyromonas gingivalis infection and associated systemic diseases. Jie Lin, et al. Front Immunol. 2022;13:952040. PMC9363567, F3
Pathway figure: Macrophages: A communication network linking Porphyromonas gingivalis infection and associated systemic diseases
